Pathway figure: M2 macrophage-derived extracellular vesicles (EVs) on the development of ankylosing spondylitis (AS) through by transferring of microRNA-22-3p
Paper: Transfer of microRNA-22-3p by M2 macrophage-derived extracellular vesicles facilitates the development of ankylosing spondylitis through the PER2-mediated Wnt/β-catenin axis. Chong Liu, et al. Cell Death Discov. 2022;8:269. PMC9126881, F8
Text mining of the figure suggests these Homo sapiens genes: PER2, WNT7B, CTNNB1, RUNX2

Caption: The mechanism diagram illustrating that miR-22-3p shuttled by M2-EVs promoted the osteogenic differentiation of AS-BMSCs and the resultant pathological osteogenesis in AS mice via activation of the Wnt/β-catenin signaling pathway by targeting PER2.
